MNXR99077: D-fructose 6-phosphate phosphatase

Reaction: beta-D-fructose 6-phosphate (MNXM1107898) + H2O (WATER) = beta-D-fructose (MNXM1364098) + phosphate (MNXM9)
Mass and charge balanced.
Compounds:
- beta-D-fructose 6-phosphate (MNXM1107898; chebi:57634), C6H11O9P, charge -2, SMILES O=P([O-])([O-])OC[C@H]1O[C@](O)(CO)[C@@H](O)[C@@H]1O
- H2O (WATER; mnx:WATER), H2O, charge 0, SMILES [H]O[H]
- beta-D-fructose (MNXM1364098; chebi:28645), C6H12O6, charge 0, SMILES OC[C@H]1O[C@](O)(CO)[C@@H](O)[C@@H]1O
- phosphate (MNXM9; chebi:43474), HO4P, charge -2, SMILES [H]OP(=O)([O-])[O-]

The same reaction in each source database:
- BiGG F6PP (D-fructose 6-phosphate phosphatase): D-Fructose + Phosphate = D-Fructose 6-phosphate + H2O H2O
